Relations of Homo sapiens MIR496 in Comparative Toxicogenomics Database, through Pathway Commons

MIR496 is affected by Lactic Acid [PMID 30851411]; benzo[a]pyrene [PMID 27901495].